Protein: CSRP2 (cysteine and glycine rich protein 2)
Species: Homo sapiens
Database: PhosphoSitePlus regulatory sites
Protein type: Cell development/differentiation
UniProt: Q16527

Modified sites with a known effect (2):
- Y57 phosphorylation: AIHDEEIyCKSCYGK | domain LIM | function: intracellular localization | process: transcription, altered | note: Nuclear translocation. | PMID 12771930
- Y62 phosphorylation: EIYCKSCyGKKYGPK | domain LIM | function: intracellular localization | process: transcription, altered | note: Nuclear translocation. | PMID 12771930
